Kim2021 - Development of a Genome-Scale Metabolic Model and Phenome Analysis of the Probiotic Escherichia coli Strain Nissle 1917 (BioModels BIOMD0000001062): Polyketide sugar unit biosynthesis
Organism: Escherichia coli
2 reactions and 2 genes.
The model assigns no subsystems; reactions are grouped by the KEGG pathway of their KEGG reaction, so a group may be only a fragment of its pathway.

1. Glucose-1-phosphate thymidylyltransferase, EC 2.7.7.24
   DTTP + D-Glucose 1-phosphate + H+ → DTDPglucose + Diphosphate  (cytosol)
   Genes: rffH
   Rhea 15226, 15227; KEGG R02328; MetaNetX MNXR99846

2. DTDPglucose 4,6-dehydratase, EC 4.2.1.46
   DTDPglucose → DTDP-4-dehydro-6-deoxy-D-glucose + H2O  (cytosol)
   Genes: rffG
   Rhea 17221, 17222; KEGG R06513; MetaNetX MNXR104761